MNXR136776: Poly(beta-D-1,4-mannuronide) lyase

Reaction: Oligouronide with 4-deoxy-alpha-L-erythro-hex-4-enopyranuronosyl group (MNXM732244) = Alginate (MNXM90943)
Not balanced or not checked.
Compounds:
- Oligouronide with 4-deoxy-alpha-L-erythro-hex-4-enopyranuronosyl group (MNXM732244; seedM:cpd16495)
- Alginate (MNXM90943; seedM:cpd11949)
EC numbers: 4.2.2.11 (guluronate-specific alginate lyase); 4.2.2.3 (mannuronate-specific alginate lyase)

The same reaction in each source database:
- ModelSEED rxn11993 (Poly(beta-D-1,4-mannuronide) lyase; R03706): Alginate = Oligouronide with 4-deoxy-alpha-L-erythro-hex-4-enopyranuronosyl group
